Pathway: L-arginine degradation via ADI pathway
Organism: Rhodococcus opacus (strain B4)

Class: Amino-acid degradation

Sub-pathway: carbamoyl phosphate from L-arginine
Step 1 of 2: Arginine deiminase, gene arcA (ROP_57160), UniProt C1AXW8, EC 3.5.3.6
  L-arginine + H2O = L-citrulline + NH4(+) [RHEA:19597]
  Location: Cytoplasm
  Evidence for the pathway: by sequence model
Step 2 of 2: Ornithine carbamoyltransferase, gene arcB (ROP_06830), UniProt C1ASZ8, EC 2.1.3.3
  carbamoyl phosphate + L-ornithine = L-citrulline + phosphate + H(+) [RHEA:19513]
  Location: Cytoplasm
  Evidence for the pathway: by sequence model
